Prostaglandin and leukotriene metabolism in senescence
Homo sapiens pathway, WikiPathways WP5122
Classified as: leukotriene metabolic pathway; cellular senescence pathway; aging pathway; prostaglandin metabolic pathway

Prostaglandins are active lipid molecules that are shown to have a great impact on cellular senescence (Wiley et al., 2021). Prostaglandins are derived from arachidonic acid, which is cleaved by the enzyme cytosolic phospholipase A2 (cPLA2) from the membrane phospholipids (Yang et al., 2011). 

The cyclooxygenase 2 (COX-2)-prostaglandin E2 (PGE2) pathway takes part in the induction, as well as the maintenance of senescence. COX-2 is the inducing enzyme which causes the conversion of AA into PGH2 and PGG2, which are then readily converted into PGF2⍺, PGD2, PGE2, PGI2, and TxA2 through prostaglandin synthases (Cormenier et al., 2017; Martien et al., 2013). The produced active prostaglandins can then act on intracellular receptors and trigger a downward signalling cascade, leading to the stimulation or inhibition of cAMP or the stimulation of Ca²⁺. The cAMP-dependent pathway leads to the stimulation of the insulin-like growth factor binding protein 5 (IGFBP5) production, which then also activates p53. P53 activation reinforces senescence by stimulating the expression of COX mRNA, thus creating a positive feedback loop (Yang et al., 2011).

Two important active prostaglandins, namely dihomo-15d-PGJ2 and 15d-PGJ2 are highly elevated in senescent cells and induce COX-1 and 2, PTGES and PTGDS production through the activation of RAS and subsequently p53, reinforcing the positive feedback loop. Dihomo-15d-PGJ2 is the most highly elevated senescence-associated prostaglandin and is produced by the elongation of arachidonic acid into adrenic acid, which is then enzymatically converted to yield the prostaglandin. 15d-PGJ2 on the other hand is produced through the dehydration of the active prostaglandin PGD2. In addition, RAS stimulates the secretion of SASP factors, which can consequently affect surrounding cells (Wiley et al., 2021).

Leukotrienes play an important role in the pathogenesis of inflammation. Just like prostaglandins, leukotrienes are synthesized from arachidonic acid that was cleaved from the membrane phospholipids (Wiley et al., 2019). ALOX12, ALOX15, ALOX5AP, LTC4S, LTA4H, ALOX15B and ALOX5, which are enzymes that conversion of arachidonic acid to either leukotriene A4 (LT4A) or Arachidonic acid 5-hydroperoxide (5-HPETE), are upregulated in senescence (Wiley et al., 2019; Häfner et al., 2019). The produced LTA4 can be converted into LTB4 or LTC4. LTC4 can then be consecutively cleaved into LTD4 and LTE4 (Suryadevara et al., 2020). All the mentioned leukotrienes are increased in cellular senescence and are thought to be part of the SASP (Lin & Xu, 2020).

LTD4 is of particular importance in cellular senescence due to its increased interaction with the cysteinyl leukotriene receptor 1 (CysLT1R) (Wei et al., 2018; Song et al., 2019). This interaction has various consequences, such as the release of intracellular Ca²⁺, an increase of p21 and it also inhibits sirtuin 1 (SIRT1). SIRT1 regulates the cell cycle by inhibiting the phosphorylation of p53 and the release of various cytokines (Wei et al., 2018).  Therefore, it increases the release of pro-inflammatory cytokines and induce cellular senescence via the activation of p53 (Song et al., 2019).

ALOX5 contributes to an increase in reactive oxygen species (ROS) (Catalano et al., 2005; Menna et al., 2010). These ROS are thought to activate p53 which binds to ALOX5 and further increases its action (Häfner et al., 2019). Moreover, ALOX5 uses Ca²⁺ as a cofactor and its increased intracellular concentration further promotes ALOX5's action (Menna et al., 2010). LTB4 is also stimulates the production of ROS. ALOX5 then stimulates the phosphorylation of p53 and activates p21 (Menna et al., 2010; Catalano et al., 2005). This then causes the dephosphorylation of the retinoblastoma protein (RB1). As a consequence, senescence is induced (Catalano et al., 2005).

How the pathway is wired (the order is not curated; it follows the arrows of the diagram):
1. Stress stimulates [Senescence] (PMID 31687975)
2. [Senescence] stimulates MAPK11 (PMID 31687975)
3. [Senescence] stimulates (ALOX5AP, LTC4S, LTA4H, ALOX15B, ALOX15, ALOX12) (PMID 31687975)
4. Membrane phospholipids cleaves Arachidonic acid (catalysed by PLA2G4A {P}; PMID 31687975)
5. Arachidonic acid -> Adrenic acid (PMID 33811820)
6. Arachidonic acid => (5-HPETE, LTA4) (catalysed by ALOX5, (ALOX5AP, LTC4S, LTA4H, ALOX15B, ALOX15, ALOX12); PMID 31687975, 15616590)
7. Arachidonic acid => (PGH2, PGG2) (catalysed by (PTGES, PTGDS, PTGS1, PTGS2); PMID 28803844, 33811820)
8. Adrenic acid -> dihomo-15d-PGJ2 (PMID 33811820)
9. dihomo-15d-PGJ2 stimulates (HRAS, KRAS, NRAS) (PMID 33811820)
10. (HRAS, KRAS, NRAS) stimulates TP53 {?}
11. (HRAS, KRAS, NRAS) stimulates [Senescence associated secretory phenotype] (PMID 33811820)
12. TP53 {?} -> (PTGES, PTGDS, PTGS1, PTGS2) (PMID 33811820)
13. (PTGES, PTGDS, PTGS1, PTGS2) stimulates dihomo-15d-PGJ2 (PMID 33811820)
14. (PGH2, PGG2) => (PGI2, PGE2, TXA2, PGD2, PGF2a) (catalysed by (PTGDS, PTGES, PTGIS, TBXAS1, PRXL2B); PMID 28803844)
15. PLA2G4A => PLA2G4A {P} (stimulated by MAPK11; PMID 31687975)
16. LTA4 => LTB4 (PMID 32549377)
17. LTA4 => LTC4 (PMID 32549377)
18. LTA4 stimulates [Senescence associated secretory phenotype] (PMID 33324646)
19. LTB4 stimulates ROS (PMID 15616590)
20. LTB4 stimulates [Senescence associated secretory phenotype] (PMID 33324646)
21. ROS stimulates TP53 {P} (PMID 30930090)
22. TP53 {P} stimulates [Senescence] (PMID 29587204)
23. TP53 {P} binds ALOX5 (PMID 30930090)
24. TP53 {P} stimulates CDKN1A (PMID 29587204, 15616590)
25. ALOX5 stimulates ROS (PMID 15616590)
26. ALOX5 stimulates CDKN1A (PMID 20388082, 29587204)
27. LTC4 stimulates [Senescence associated secretory phenotype] (PMID 33324646)
28. LTC4 cleaves LTD4 (PMID 32549377)
29. LTD4 binds CYSLTR1 (PMID 29587204)
30. LTD4 stimulates [Senescence associated secretory phenotype] (PMID 33324646)
31. LTD4 cleaves LTE4 (PMID 32549377)
32. CYSLTR1 stimulates Ca²⁺ (PMID 29587204)
33. CYSLTR1 -| SIRT1 (PMID 29587204)
34. CYSLTR1 stimulates CDKN1A (PMID 29587204)
35. Ca²⁺ stimulates ALOX5 (PMID 20388082)
36. LTE4 stimulates [Senescence associated secretory phenotype] (PMID 33324646)
37. TP53 => TP53 {P} (inhibited by SIRT1; stimulated by ALOX5; PMID 20388082, 15616590, 29587204)
38. RB1 {P} => RB1 (stimulated by CDKN1A; PMID 15616590)
39. RB1 stimulates [Senescence] (PMID 15616590)
40. PGD2 -> 15d-PGJ2 (PMID 33811820)
41. 15d-PGJ2 stimulates (HRAS, KRAS, NRAS) (PMID 33811820)
42. 15d-PGJ2 -> (PTGES, PTGDS, PTGS1, PTGS2) (PMID 33811820)
43. PGE2 stimulates (PTGER2, PTGER1, PTGER3, PTGER4) (PMID 28803844)
44. PTGER2 stimulates GNAS (PMID 28803844)
45. GNAS stimulates ADCY3 (PMID 28803844)
46. ADCY3 stimulates cAMP (PMID 28803844)
47. cAMP stimulates IGFBP5 (PMID 21191810)
48. IGFBP5 stimulates TP53 {?} (PMID 21191810)
49. PTGER4 stimulates GNAS (PMID 28803844)
50. PTGER3 stimulates GNAI1 (PMID 28803844)
51. GNAI1 -| ADCY3 (PMID 28803844)
52. ADCY3 -| cAMP (PMID 28803844)
53. PTGER1 stimulates GNAQ (PMID 28803844)
54. GNAQ stimulates PLC (PMID 28803844)
55. PLC stimulates Ca²⁺ (PMID 28803844)

Members (34): PTGES, ADCY3, PLA2G4A, GNAS, IGFBP5, PTGER2, PTGDS, PLC, PTGS1, MAPK11, PTGS2, PTGIS, TBXAS1, PRXL2B, PTGER1, PTGER3, PTGER4, GNAI1, GNAQ, ALOX5AP, ALOX5, LTC4S, LTA4H, ALOX15B, CDKN1A, TP53, RB1, ALOX15, SIRT1, ALOX12, CYSLTR1, HRAS, KRAS, NRAS

Compounds: PGH2, dihomo-15d-PGJ2, ROS, PGI2, PGE2, TXA2, PGG2, Adrenic acid, Arachidonic acid, Membrane phospholipids, PGD2, cAMP, 15d-PGJ2, PGF2a, Ca²⁺, LTB4, 5-HPETE, LTD4, LTA4, LTE4, LTC4

Linked pathways: Senescence; Senescence associated secretory phenotype
Diagram labels: RAS; Extracellular
Notes on components:
- ADCY3: "Adenylate cyclase" originally
- PLA2G4A: "Cytosolic phospholipase A2" originally
- GNAS: "Gs" originally
- PLA2G4A {P}: "Cytosolic phospholipase A2" originally
- PTGER2: "EP2 (extracellular)" originally
- PTGS1: "COX-1" originally
- MAPK11: "p38 MAPK" originally
- PTGS2: "COX-2" originally
- PTGDS: "PGD synthase" originally
- PTGIS: "PGI synthase" originally
- TBXAS1: "TxA synthase" originally
- PRXL2B: "PGF synthase" originally
- PTGER1: "EP1 (extracellular)" originally
- PTGER3: "EP3 (extracellular)" originally
- PTGER4: "EP4 (extracellular)" originally
- GNAI1: "Gi" originally
- GNAQ: "Gq" originally
- CDKN1A: "p21" originally
References:
- Menna C et al. (2010) Lipoxygenase inhibitors for cancer prevention: promises and risks. Curr Pharm Des. PMID 20388082
- Wiley CD et al. (2021) Oxylipin biosynthesis reinforces cellular senescence and allows detection of senolysis. Cell Metab. PMID 33811820
- Cormenier J et al. (2018) The ATF6α arm of the Unfolded Protein Response mediates replicative senescence in human fibroblasts through a COX2/prostaglandin E2intracrine pathway. Mech Ageing Dev. PMID 28803844
- Wiley CD et al. (2019) Secretion of leukotrienes by senescent lung fibroblasts promotes pulmonary fibrosis. JCI Insight. PMID 31687975
- Lin Y et al. (2020) Fibroblast Senescence in Idiopathic Pulmonary Fibrosis. Front Cell Dev Biol. PMID 33324646
- Suryadevara V et al. (2020) Lipid Mediators Regulate Pulmonary Fibrosis: Potential Mechanisms and Signaling Pathways. Int J Mol Sci. PMID 32549377
- Catalano A et al. (2005) 5-Lipoxygenase regulates senescence-like growth arrest by promoting ROS-dependent p53 activation. EMBO J. PMID 15616590
- Häfner AK et al. (2019) Beyond leukotriene formation-The noncanonical functions of 5-lipoxygenase. Prostaglandins Other Lipid Mediat. PMID 30930090
- Yang HH et al. (2011) Involvement of IGF binding protein 5 in prostaglandin E(2)-induced cellular senescence in human fibroblasts. Biogerontology. PMID 21191810
- Wei J et al. (2018) Leukotriene D4 induces cellular senescence in osteoblasts. Int Immunopharmacol. PMID 29587204